24,25-Dihydroxyvitamin D 3
Ciona intestinalis, Comparative Toxicogenomics Database, MeSH D015650

24,25-Dihydroxyvitamin D 3 results in increased activity of protein:
- VDR-B (PMID 17997857)
